Organism: Dictyostelium discoideum (Social amoeba)

Member: Probable 2-methylcitrate dehydratase, gene prpD, UniProt Q54IJ0, EC 4.2.1.79
  (2S,3S)-2-methylcitrate = 2-methyl-cis-aconitate + H2O [RHEA:17725]
  Function: Catalyzes the stereospecific dehydration of (2S,3S)-2-methylcitrate (2-MC) to yield the cis isomer of 2-methyl-aconitate.
  Evidence for the pathway: by similarity

Pathway: propanoate degradation (organic acid metabolism) in Dictyostelium discoideum (Social amoeba).
